Curated chemical-gene interactions, Comparative Toxicogenomics Database (part 4 of 41)
Organism: Mus musculus

- [DUSP8 protein affects the susceptibility to the compound] which affects the expression of ADGRE1 mRNA (PMID 32780722)
- [hexabromocyclododecane co-treated with the compound] results in increased expression of ADGRE1 mRNA (PMID 24398136)
- IFNA2 protein alternative form inhibits the reaction [the compound results in increased expression of ADGRE1 mRNA] (PMID 31299271)
- INT 131 inhibits the reaction [[the compound co-treated with Dietary Sugars] results in increased expression of ADGRE1 mRNA] (PMID 28611668)
- MAPK8 protein affects the reaction [[DUSP8 protein affects the susceptibility to the compound] which affects the expression of ADGRE1 mRNA] (PMID 32780722)
- MRTFA protein affects the reaction [the compound results in increased expression of ADGRE1 mRNA] (PMID 33779332)
- MRTFA protein affects the reaction [the compound results in increased expression of ADGRE1 protein] (PMID 33779332)
- Quercetin inhibits the reaction [the compound results in increased expression of ADGRE1 mRNA] (PMID 24465016, 25614714)
- Rosiglitazone inhibits the reaction [[the compound co-treated with Dietary Sugars] results in increased expression of ADGRE1 mRNA] (PMID 28611668)
- salvianolic acid A affects the reaction [[Streptozocin co-treated with [APOE protein affects the susceptibility to the compound]] affects the expression of ADGRE1 mRNA] (PMID 39047806)
- [Streptozocin co-treated with [APOE protein affects the susceptibility to the compound]] affects the expression of ADGRE1 mRNA (PMID 39047806)
- [Zinc co-treated with Nickel co-treated with Cobalt] affects the reaction [the compound affects the expression of ADGRE1 mRNA] (PMID 23503329)
- [the compound co-treated with Choline deficiency] results in decreased expression of ADGRF1 mRNA (PMID 29246445)
- PANX1 gene mutant form inhibits the reaction [[the compound co-treated with Choline deficiency] results in decreased expression of ADGRF1 mRNA] (PMID 29246445)
- 3,4,3',4'-tetrachlorobiphenyl inhibits the reaction [the compound results in increased expression of ADGRG2 mRNA] (PMID 19467301)
- [Streptozocin co-treated with the compound co-treated with Diethylhexyl Phthalate] results in decreased expression of ADGRG7 mRNA (PMID 33484791)
- [2,4,5,2',4',5'-hexachlorobiphenyl co-treated with the compound] results in increased expression of ADIPOQ protein (PMID 23618531)
- 3-hydroxystilbene inhibits the reaction [the compound results in decreased expression of ADIPOQ mRNA] (PMID 23748787)
- 4-(4-fluorophenyl)sulfonyl-5-methylthio-2-phenyloxazole analog inhibits the reaction [the compound results in decreased expression of ADIPOQ protein] (PMID 29650965)
- 5-chloro-1-(4-chlorobenzyl)-3-(phenylthio)indole-2-carboxylic acid inhibits the reaction [the compound results in decreased expression of ADIPOQ mRNA] (PMID 12554792)
- 7,14-dihydroxydocosa-4,8,10,12,16,19-hexaenoic acid inhibits the reaction [the compound results in decreased secretion of ADIPOQ protein] (PMID 29414781)
- 7-hydroxycoumarin inhibits the reaction [the compound results in decreased expression of ADIPOQ protein] (PMID 24661945)
- [[Air Pollutants results in increased abundance of Particulate Matter] promotes the reaction [APOE protein affects the susceptibility to the compound]] which affects the expression of ADIPOQ protein (PMID 34673409)
- bergenin inhibits the reaction [[Streptozocin co-treated with the compound] results in decreased expression of ADIPOQ protein] (PMID 37482253)
- bisphenol A inhibits the reaction [the compound results in decreased expression of ADIPOQ protein] (PMID 33265944)
- Cannabidiol analog inhibits the reaction [the compound results in decreased expression of ADIPOQ protein] (PMID 30382123)
- [the compound co-treated with Dichlorodiphenyl Dichloroethylene] results in decreased expression of ADIPOQ protein (PMID 25541407)
- [the compound co-treated with Dietary Sucrose] results in decreased expression of ADIPOQ protein (PMID 21462320)
- [the compound co-treated with Dietary Sugars] results in decreased expression of ADIPOQ mRNA (PMID 28611668)
- [the compound co-treated with ganoderic acid A] affects the expression of ADIPOQ mRNA (PMID 29852127)
- [the compound co-treated with Lovastatin] affects the expression of ADIPOQ mRNA (PMID 29852127)
- [the compound co-treated with perfluorohexanesulfonic acid] affects the expression of ADIPOQ mRNA (PMID 39111555)
- [the compound co-treated with perfluorooctanoic acid co-treated with perfluorooctane sulfonic acid co-treated with perfluorohexanesulfonic acid] results in increased expression of ADIPOQ protein (PMID 34464680)
- [the compound co-treated with Streptozocin] results in decreased expression of and results in decreased secretion of ADIPOQ protein (PMID 29988851)
- the compound inhibits the reaction [perfluorohexanesulfonic acid results in increased expression of ADIPOQ protein] (PMID 34464680)
- the compound inhibits the reaction [[perfluorooctanoic acid co-treated with perfluorooctane sulfonic acid co-treated with perfluorohexanesulfonic acid] results in increased expression of ADIPOQ protein] (PMID 34464680)
- fenugreek seed meal inhibits the reaction [the compound results in decreased expression of ADIPOQ mRNA] (PMID 32768577)
- gingerenone A promotes the reaction [the compound results in increased expression of ADIPOQ mRNA] (PMID 28556482)
- Glucagon analog inhibits the reaction [[the compound co-treated with Streptozocin] results in decreased expression of and results in decreased secretion of ADIPOQ protein] (PMID 29988851)
- Hymecromone inhibits the reaction [the compound results in decreased expression of ADIPOQ protein] (PMID 24661945)
- [INT 131 co-treated with the compound co-treated with Dietary Sugars] results in increased expression of ADIPOQ protein (PMID 28611668)
- INT 131 inhibits the reaction [[the compound co-treated with Dietary Sugars] results in decreased expression of ADIPOQ mRNA] (PMID 28611668)
- Metformin inhibits the reaction [[Streptozocin co-treated with the compound] results in decreased expression of ADIPOQ protein] (PMID 37337224)
- MRI-1867 inhibits the reaction [the compound results in decreased expression of ADIPOQ mRNA] (PMID 31454063)
- naringin inhibits the reaction [the compound results in decreased expression of ADIPOQ protein] (PMID 22198281)
- N-butyloxycarbonyl-methionyl-aspartyl-glycyl-cysteinyl-glutamyl-leucine inhibits the reaction [[[Air Pollutants results in increased abundance of Particulate Matter] promotes the reaction [APOE protein affects the susceptibility to the compound]] which affects the expression of ADIPOQ protein] (PMID 34673409)
- omaveloxolone analog inhibits the reaction [[Streptozocin co-treated with the compound] results in decreased expression of ADIPOQ protein] (PMID 32410268)
- [perfluorohexanesulfonic acid co-treated with the compound] results in increased expression of ADIPOQ protein (PMID 34464680)
- [perfluorooctanoic acid co-treated with the compound] results in increased expression of ADIPOQ protein (PMID 34464680)
- [perfluorooctanoic acid co-treated with perfluorooctane sulfonic acid co-treated with perfluorohexanesulfonic acid co-treated with the compound] results in increased expression of ADIPOQ protein (PMID 34464680)
- Plant Extracts inhibits the reaction [the compound results in decreased expression of ADIPOQ mRNA] (PMID 20132043)
- Quercetin inhibits the reaction [[the compound co-treated with Dietary Sucrose] results in decreased expression of ADIPOQ protein] (PMID 21462320)
- Quercetin inhibits the reaction [the compound results in decreased expression of ADIPOQ protein] (PMID 24465016)
- Resveratrol inhibits the reaction [the compound results in decreased expression of ADIPOQ mRNA] (PMID 23748787)
- [Rifampin affects the susceptibility to the compound] which results in decreased expression of ADIPOQ mRNA (PMID 33412187)
- [Rosiglitazone co-treated with the compound co-treated with Dietary Sugars] results in increased expression of ADIPOQ protein (PMID 28611668)
- Rosiglitazone inhibits the reaction [[the compound co-treated with Dietary Sugars] results in decreased expression of ADIPOQ mRNA] (PMID 28611668)
- rutamarin promotes the reaction [the compound results in increased expression of ADIPOQ mRNA] (PMID 22384078)
- sodium arsenite inhibits the reaction [the compound results in decreased expression of ADIPOQ protein] (PMID 29755549)
- sodium arsenite promotes the reaction [the compound results in increased expression of ADIPOQ protein] (PMID 28593471)
- [Streptozocin co-treated with the compound] results in decreased expression of ADIPOQ protein (PMID 32410268, 37337224, 37482253)
- tianhuang inhibits the reaction [[Streptozocin co-treated with the compound] results in decreased expression of ADIPOQ protein] (PMID 37337224)
- [Trichloroethylene co-treated with the compound] results in decreased expression of ADIPOQ mRNA (PMID 29669109)
- [the compound co-treated with Aurothioglucose] results in decreased expression of ADIPOR1 protein (PMID 21382165)
- [the compound co-treated with Aurothioglucose] results in decreased expression of ADIPOR2 protein (PMID 21382165)
- MRI-1867 inhibits the reaction [the compound results in decreased expression of ADIPOR2 mRNA] (PMID 31454063)
- Diethylhexyl Phthalate promotes the reaction [the compound results in decreased expression of ADRB3 mRNA] (PMID 34303773)
- Plant Extracts inhibits the reaction [the compound results in decreased expression of ADRB3 mRNA] (PMID 20132043)
- 3,4,3',4'-tetrachlorobiphenyl inhibits the reaction [the compound results in increased expression of ADSS1 mRNA] (PMID 19467301)
- 3,4,3',4'-tetrachlorobiphenyl inhibits the reaction [the compound results in increased expression of AFG3L2 mRNA] (PMID 19467301)
- [Streptozocin co-treated with the compound] results in increased expression of AFP mRNA (PMID 29127188)
- Rimonabant promotes the reaction [the compound results in increased expression of AGAP2 mRNA] (PMID 30910812)
- Anthocyanins inhibits the reaction [the compound results in increased expression of AGER protein] (PMID 24795233)
- [GPX4 gene mutant form results in increased susceptibility to [the compound co-treated with Dietary Sucrose]] which results in increased expression of AGER mRNA (PMID 26042203)
- RALBP1 affects the reaction [the compound results in increased expression of AGER protein] (PMID 23821548)
- [the compound co-treated with Dietary Sucrose] results in increased expression of AGPAT1 mRNA (PMID 28433925)
- [the compound co-treated with Dietary Sucrose] results in increased expression of AGPAT9 mRNA (PMID 28433925)
- [bisphenol A co-treated with the compound] results in increased expression of AGRP mRNA (PMID 23493373)
- 3,4,3',4'-tetrachlorobiphenyl inhibits the reaction [the compound results in increased expression of AGT mRNA] (PMID 19467301)
- AGT protein affects the susceptibility to the compound (PMID 26704350)
- [AGT protein affects the susceptibility to the compound] which affects the expression of ALOX5 mRNA (PMID 26704350)
- [AGT protein affects the susceptibility to the compound] which affects the expression of FASN mRNA (PMID 26704350)
- [AGT protein affects the susceptibility to the compound] which affects the expression of FNDC5 mRNA (PMID 26704350)
- [AGT protein affects the susceptibility to the compound] which affects the expression of IL10 mRNA (PMID 26704350)
- [AGT protein affects the susceptibility to the compound] which affects the expression of IL10 protein (PMID 26704350)
- [AGT protein affects the susceptibility to the compound] which affects the expression of IL6 mRNA (PMID 26704350)
- [AGT protein affects the susceptibility to the compound] which affects the expression of IRS1 mRNA (PMID 26704350)
- [AGT protein affects the susceptibility to the compound] which affects the expression of LPL mRNA (PMID 26704350)
- [AGT protein affects the susceptibility to the compound] which affects the expression of NOD2 mRNA (PMID 26704350)
- [AGT protein affects the susceptibility to the compound] which affects the expression of PPARA mRNA (PMID 26704350)
- [AGT protein affects the susceptibility to the compound] which affects the expression of SCD1 mRNA (PMID 26704350)
- [AGT protein affects the susceptibility to the compound] which affects the expression of SLC2A1 mRNA (PMID 26704350)
- [AGT protein affects the susceptibility to the compound] which affects the expression of SLC2A4 mRNA (PMID 26704350)
- [AGT protein affects the susceptibility to the compound] which affects the expression of SOD3 mRNA (PMID 26704350)
- [AGT protein affects the susceptibility to the compound] which affects the expression of TNF mRNA (PMID 26704350)
- [AGT protein affects the susceptibility to the compound] which affects the expression of UCP3 mRNA (PMID 26704350)
- the compound promotes the reaction [[Gasoline co-treated with Vehicle Emissions] results in increased expression of AGT protein] (PMID 31132127)
- [Quercetin co-treated with the compound] results in decreased expression of AGT mRNA (PMID 27260466)
- [Resveratrol co-treated with the compound] results in decreased expression of AGT mRNA (PMID 27260466)
- [Thioctic Acid co-treated with the compound] results in decreased expression of AGT mRNA (PMID 27260466)
- the compound promotes the reaction [[Gasoline co-treated with Vehicle Emissions] results in increased expression of AGTR1A protein] (PMID 31132127)
- Quercetin affects the reaction [the compound affects the expression of AGTR1A mRNA] (PMID 27260466)
- Resveratrol affects the reaction [the compound affects the expression of AGTR1A mRNA] (PMID 27260466)
- Thioctic Acid affects the reaction [the compound affects the expression of AGTR1A mRNA] (PMID 27260466)
- [the compound co-treated with Choline deficiency] results in decreased expression of AGXT mRNA (PMID 29246445)
- PANX1 gene mutant form inhibits the reaction [[the compound co-treated with Choline deficiency] results in decreased expression of AGXT mRNA] (PMID 29246445)
- [Streptozocin co-treated with the compound] results in decreased expression of AHCY mRNA (PMID 29127188)
- [Streptozocin co-treated with the compound] results in increased methylation of AHCY gene (PMID 29127188)
- AHR protein results in decreased susceptibility to the compound (PMID 25734695)
- AHR protein results in increased susceptibility to [the compound co-treated with Fructose] (PMID 29416063)
- [bisphenol A co-treated with Tetrachlorodibenzodioxin co-treated with 2,4,5,2',4',5'-hexachlorobiphenyl co-treated with Diethylhexyl Phthalate] affects the reaction [[the compound co-treated with Sucrose] affects the expression of AHR mRNA] (PMID 25909471)
- [the compound affects the susceptibility to Tetrachlorodibenzodioxin] which results in increased expression of AHR mRNA (PMID 28774668)
- [the compound co-treated with Fructose] results in increased expression of AHR mRNA (PMID 29416063)
- [the compound co-treated with Sucrose] affects the expression of AHR mRNA (PMID 25909471)
- the compound promotes the reaction [[Gasoline co-treated with Vehicle Emissions] results in decreased expression of AHR mRNA] (PMID 31132127)
- [Dietary Sucrose co-treated with the compound co-treated with bisphenol A co-treated with Diethylhexyl Phthalate co-treated with Tetrachlorodibenzodioxin co-treated with 2,4,5,2',4',5'-hexachlorobiphenyl] results in decreased expression of AHR mRNA (PMID 30722647)
- [Dietary Sucrose co-treated with the compound] results in decreased expression of AHR mRNA (PMID 30722647, 32784060)
- NR0B2 protein inhibits the reaction [AHR protein results in increased susceptibility to [the compound co-treated with Fructose]] (PMID 29416063)
- PEMT protein promotes the reaction [AHR protein results in increased susceptibility to [the compound co-treated with Fructose]] (PMID 29416063)
- [Tetrachlorodibenzodioxin co-treated with 2,4,5,2',4',5'-hexachlorobiphenyl co-treated with Diethylhexyl Phthalate co-treated with bisphenol A co-treated with Dietary Sucrose co-treated with the compound] results in decreased expression of AHR mRNA (PMID 32784060)
- [Tetrachlorodibenzodioxin co-treated with bisphenol A co-treated with 2,4,5,2',4',5'-hexachlorobiphenyl co-treated with Diethylhexyl Phthalate co-treated with the compound] results in increased expression of AHR mRNA (PMID 23756648)
- Ethanol promotes the reaction [the compound results in increased expression of AIF1 mRNA] (PMID 35863473)
- 3,4,3',4'-tetrachlorobiphenyl inhibits the reaction [the compound results in increased expression of AIFM2 mRNA] (PMID 19467301)
- [Streptozocin co-treated with the compound co-treated with Diethylhexyl Phthalate] results in increased expression of AJM1 mRNA (PMID 33484791)
- 3,4,3',4'-tetrachlorobiphenyl inhibits the reaction [the compound results in increased expression of AK2 mRNA] (PMID 19467301)
- 3,4,3',4'-tetrachlorobiphenyl inhibits the reaction [the compound results in increased expression of AK4 mRNA] (PMID 19467301)
- [the compound co-treated with Dietary Sucrose] results in decreased expression of AKAP12 protein (PMID 39910959)
- 3,4,3',4'-tetrachlorobiphenyl inhibits the reaction [the compound results in increased expression of AKAP8 mRNA] (PMID 19467301)
- [the compound co-treated with Dietary Sucrose] results in decreased expression of AKAP9 protein (PMID 39910959)
- [propiconazole affects the susceptibility to the compound] which affects the expression of AKR1B7 mRNA (PMID 39718591)
- [the compound co-treated with Dietary Sucrose] results in increased expression of AKR1C14 mRNA (PMID 28433925)
- [the compound co-treated with Dietary Sucrose] results in decreased expression of AKR1C18 protein (PMID 39910959)
- [Streptozocin co-treated with the compound] results in increased expression of AKR1C18 mRNA (PMID 29127188)
- 3,4,3',4'-tetrachlorobiphenyl inhibits the reaction [the compound results in increased expression of AKR1C6 mRNA] (PMID 19467301)
- [the compound co-treated with Choline deficiency] results in decreased expression of AKR1D1 mRNA (PMID 29246445)
- PANX1 gene mutant form inhibits the reaction [[the compound co-treated with Choline deficiency] results in decreased expression of AKR1D1 mRNA] (PMID 29246445)
- 3-N-1(spermine)-7, 24-dihydroxy-5-cholestane 24-sulfate affects the reaction [the compound affects the phosphorylation of AKT1 protein] (PMID 28899902)
- AM 251 inhibits the reaction [the compound results in decreased expression of AKT1 protein] (PMID 26847930)
- [APOE protein affects the susceptibility to the compound] which affects the phosphorylation of AKT1 protein (PMID 36395561)
- bardoxolone methyl inhibits the reaction [the compound results in decreased phosphorylation of AKT1 protein] (PMID 27417254)
- Chromium inhibits the reaction [the compound results in decreased phosphorylation of AKT1 protein] (PMID 20513351)
- [the compound co-treated with manganese(III)-tetrakis(4-benzoic acid)porphyrin] results in increased expression of AKT1 protein (PMID 26397111)
- [the compound co-treated with Streptozocin] results in decreased expression of AKT1 mRNA (PMID 33359794)
- the compound inhibits the reaction [INS protein results in increased phosphorylation of AKT1 protein] (PMID 30213948)
- [Dietary Sugars co-treated with the compound co-treated with Streptozocin] results in decreased phosphorylation of AKT1 protein (PMID 31743741)
- [DUSP8 protein affects the susceptibility to the compound] which affects the phosphorylation of AKT1 protein (PMID 32780722)
- ginsenoside Rg3 inhibits the reaction [[Streptozocin co-treated with the compound] results in decreased phosphorylation of AKT1 protein] (PMID 39579577)
- lac dye inhibits the reaction [the compound results in decreased phosphorylation of AKT1 protein] (PMID 36828244)
- Metformin inhibits the reaction [[Dietary Sugars co-treated with the compound co-treated with Streptozocin] results in decreased phosphorylation of AKT1 protein] (PMID 31743741)
- METRNL protein inhibits the reaction [the compound inhibits the reaction [INS protein results in increased phosphorylation of AKT1 protein]] (PMID 30213948)
- N-(oxo-5,6-dihydrophenanthridin-2-yl)-N,N-dimethylacetamide hydrochloride inhibits the reaction [the compound results in decreased phosphorylation of AKT1 protein] (PMID 30165350)
- nuciferine affects the reaction [[APOE protein affects the susceptibility to the compound] which affects the phosphorylation of AKT1 protein] (PMID 36395561)
- nuciferine inhibits the reaction [the compound results in decreased phosphorylation of AKT1 protein] (PMID 35755273)
- obeticholic acid promotes the reaction [the compound results in decreased phosphorylation of AKT1 protein] (PMID 35267068)
- perilla seed oil inhibits the reaction [[Dietary Sugars co-treated with the compound co-treated with Streptozocin] results in decreased phosphorylation of AKT1 protein] (PMID 31743741)
- PX-102 promotes the reaction [the compound results in decreased phosphorylation of AKT1 protein] (PMID 35267068)
- Quercetin inhibits the reaction [the compound results in decreased expression of AKT1 mRNA] (PMID 27260466)
- [RAPGEF3 protein affects the susceptibility to the compound] which affects the phosphorylation of AKT1 protein (PMID 27381457)
- Resveratrol inhibits the reaction [the compound results in decreased expression of AKT1 mRNA] (PMID 27260466)
- [sodium arsenite co-treated with the compound] results in increased expression of and results in increased phosphorylation of AKT1 protein (PMID 36801214)
- [Streptozocin co-treated with the compound co-treated with Diethylhexyl Phthalate] results in decreased phosphorylation of AKT1 protein (PMID 33484791)
- [Streptozocin co-treated with the compound] results in decreased phosphorylation of AKT1 protein (PMID 33484791, 39579577)
- Thioctic Acid inhibits the reaction [the compound results in decreased expression of AKT1 mRNA] (PMID 27260466)
- [the compound co-treated with manganese(III)-tetrakis(4-benzoic acid)porphyrin] results in increased expression of AKT2 protein (PMID 26397111)
- 3,4,3',4'-tetrachlorobiphenyl inhibits the reaction [the compound results in increased expression of ALAS1 mRNA] (PMID 19467301)
- [the compound co-treated with obeticholic acid] results in decreased expression of ALB mRNA (PMID 35267068)
- [the compound co-treated with obeticholic acid] results in decreased expression of ALB protein (PMID 35267068)
- [the compound co-treated with PX-102] results in decreased expression of ALB mRNA (PMID 35267068)
- [the compound co-treated with PX-102] results in decreased expression of ALB protein (PMID 35267068)
- MRI-1867 inhibits the reaction [the compound results in increased expression of ALB protein] (PMID 31454063)
- naringenin inhibits the reaction [[Streptozocin co-treated with the compound co-treated with Carboxymethylcellulose Sodium] results in increased expression of ALB protein] (PMID 31063766)
- [sodium arsenite co-treated with the compound] results in decreased expression of ALB protein (PMID 28593471)
- [Streptozocin co-treated with the compound co-treated with Carboxymethylcellulose Sodium] results in increased expression of ALB protein (PMID 31063766)
- [the compound co-treated with Dietary Sucrose] results in increased expression of ALDH1A1 mRNA (PMID 28433925)
- [Streptozocin co-treated with the compound co-treated with Diethylhexyl Phthalate] results in decreased expression of ALDH1A3 mRNA (PMID 33484791)
- Quercetin inhibits the reaction [the compound results in increased expression of ALDH1B1 mRNA] (PMID 22447684)
- [the compound co-treated with Dietary Sucrose] results in increased expression of ALDH2 protein (PMID 39910959)
- 3,4,3',4'-tetrachlorobiphenyl inhibits the reaction [the compound results in increased expression of ALDH3A2 mRNA] (PMID 19467301)
- [the compound co-treated with Dietary Sucrose] results in increased expression of ALDH3A2 mRNA (PMID 28433925)
- [the compound co-treated with perfluorooctane sulfonic acid] results in increased expression of ALDH3A2 mRNA (PMID 32979393)
- [perfluorooctane sulfonic acid co-treated with the compound co-treated with Dietary Carbohydrates] results in increased expression of ALDH3A2 protein (PMID 32991729)
- Rimonabant inhibits the reaction [the compound results in decreased expression of ALKBH1 mRNA] (PMID 19030233)
- 17-hydroxy-4,7,10,13,15,19-docosahexaenoic acid inhibits the reaction [[the compound co-treated with Cholesterol, Dietary] promotes the reaction [Silver Compounds results in decreased expression of ALOX15 mRNA]] (PMID 34601004)
- [Silver Compounds results in increased susceptibility to [the compound co-treated with Cholesterol, Dietary]] which results in decreased expression of ALOX15 mRNA (PMID 34601004)
- 14-hydroxydocosahexaenoic acid inhibits the reaction [[[the compound co-treated with Cholesterol, Dietary] results in increased susceptibility to Silver Compounds] which results in decreased expression of ALOX5 mRNA] (PMID 34601004)
- 17-hydroxy-4,7,10,13,15,19-docosahexaenoic acid inhibits the reaction [[[the compound co-treated with Cholesterol, Dietary] results in increased susceptibility to Silver Compounds] which results in decreased expression of ALOX5 mRNA] (PMID 34601004)
- 18(R)-hydroxyeicosapentaenoic acid inhibits the reaction [[[the compound co-treated with Cholesterol, Dietary] results in increased susceptibility to Silver Compounds] which results in decreased expression of ALOX5 mRNA] (PMID 34601004)
- [the compound co-treated with Cholesterol, Dietary] promotes the reaction [Silver Compounds results in decreased expression of ALOX5 mRNA] (PMID 34601004)
- [[the compound co-treated with Cholesterol, Dietary] results in increased susceptibility to Silver Compounds] which results in decreased expression of ALOX5 mRNA (PMID 34601004)
- [Silver Compounds results in increased susceptibility to [the compound co-treated with Cholesterol, Dietary]] which results in decreased expression of ALOX5 mRNA (PMID 34601004)
- [Streptozocin co-treated with the compound] results in increased expression of ALOX5AP mRNA (PMID 29127188)
- [Streptozocin co-treated with the compound co-treated with Diethylhexyl Phthalate] results in increased expression of AMBN mRNA (PMID 33484791)
- the compound promotes the reaction [Lead results in increased expression of AMIGO2 mRNA] (PMID 34742682)
- Lead promotes the reaction [the compound results in increased expression of AMIGO2 mRNA] (PMID 34742682)
- 3,4,3',4'-tetrachlorobiphenyl inhibits the reaction [the compound results in increased expression of AMN1 mRNA] (PMID 19467301)
- [Streptozocin co-treated with the compound co-treated with Diethylhexyl Phthalate] results in increased expression of AMY2-PS1 mRNA (PMID 33484791)
- [oxybenzone co-treated with the compound analog] results in decreased expression of ANGPT1 mRNA (PMID 38387520)
- [oxybenzone co-treated with the compound analog co-treated with the compound] results in decreased expression of ANGPT2 mRNA (PMID 38387520)
- [oxybenzone co-treated with the compound analog] results in decreased expression of ANGPT4 mRNA (PMID 38387520)
- [4-(4-fluorophenyl)sulfonyl-5-methylthio-2-phenyloxazole analog co-treated with the compound] results in increased expression of ANGPTL4 mRNA (PMID 29650965)
- ANGPTL4 protein modified form affects the reaction [the compound affects the expression of CIDEA mRNA] (PMID 28842503)
- ANGPTL4 protein modified form affects the reaction [the compound affects the expression of FASN mRNA] (PMID 28842503)
- ANGPTL4 protein modified form affects the reaction [the compound affects the expression of G6PC1 mRNA] (PMID 28842503)
- ANGPTL4 protein modified form affects the reaction [the compound affects the expression of MLXIPL mRNA] (PMID 28842503)
- ANGPTL4 protein modified form affects the reaction [the compound affects the expression of PCK1 mRNA] (PMID 28842503)
- ANGPTL4 protein modified form affects the reaction [the compound affects the expression of PPARGC1A mRNA] (PMID 28842503)
- ANGPTL4 protein modified form affects the reaction [the compound affects the expression of UCP1 mRNA] (PMID 28842503)
- [the compound co-treated with Dietary Sucrose] results in increased expression of ANGPTL4 mRNA (PMID 30722647)
- [Dietary Sucrose co-treated with the compound co-treated with bisphenol A co-treated with Diethylhexyl Phthalate co-treated with Tetrachlorodibenzodioxin co-treated with 2,4,5,2',4',5'-hexachlorobiphenyl] results in increased expression of ANGPTL4 mRNA (PMID 30722647)
- [oxybenzone co-treated with the compound analog co-treated with the compound] results in decreased expression of ANGPTL4 mRNA (PMID 38387520)
- 3,4,3',4'-tetrachlorobiphenyl inhibits the reaction [the compound results in increased expression of ANKRD12 mRNA] (PMID 19467301)
- 3,4,3',4'-tetrachlorobiphenyl inhibits the reaction [the compound results in increased expression of ANKRD17 mRNA] (PMID 19467301)
- [Streptozocin co-treated with the compound co-treated with Diethylhexyl Phthalate] results in decreased expression of ANKRD2 mRNA (PMID 33484791)
- 3,4,3',4'-tetrachlorobiphenyl inhibits the reaction [the compound results in increased expression of ANKRD28 mRNA] (PMID 19467301)
- 3,4,3',4'-tetrachlorobiphenyl inhibits the reaction [the compound results in increased expression of ANPEP mRNA] (PMID 19467301)
- Rimonabant inhibits the reaction [the compound results in increased expression of ANXA1 mRNA] (PMID 19030233)
- [the compound co-treated with Choline deficiency] results in increased expression of ANXA2 mRNA (PMID 29246445)

Compound: Dietary Fats (MeSH D004041)
